Type: protein
Organism: Homo sapiens

Targets:
- [this protein] up-regulates the activity of ARAF by binding. PMID 29433126
- [this protein] up-regulates the activity of BRAF by binding. PMID 29433126
- [this protein] up-regulates the activity of RAF1 by binding. PMID 29433126

Regulator: KSR2
Identifier: Q6VAB6
Protein name: Kinase suppressor of Ras 2